Pathway figure: This study
Paper: Aryl hydrocarbon receptor-mediated transcriptional regulation of HSP70 exacerbates endoplasmic reticulum stress in lupus nephritis. Min Wen, et al. Cell Biosci. 2026;16(NA). PMC13032560, F8
Candidate Homo sapiens genes, from OCR of the figure and alias matching: AHR, AIP, SRC, HSPA1B, EIF2A, ATF4

Caption: Proposed model for this study. AHR negatively regulate Hspa1a/Hspa1b to promote endoplasmic reticulum (ER) stress in lupus nephritis (LN), AHR activation with FICZ exacerbates kidney injury in LN through increased ER stress and apoptosis, and this process may be regulated through the classical PERK-ATF4-CHOP pathway. HSP90: Heat Shock Protein 90, p23: Chaperone protein p23, SRC: Proto-oncogene tyrosine-protein kinase Src, AIP: AHR interacting protein
